2-aminobenzenesulfonate 2,3-dioxygenase subunit alpha
KEGG ortholog K15766
Symbol: absAa
EC: 1.14.12.14

Reactions catalysed:
- 2-Aminobenzenesulfonate + Oxygen + NADH + H+ <=> 3-Sulfocatechol + Ammonia + NAD+ (R05156)
- Toluene-4-sulfonate + Oxygen + NADH + H+ <=> 4-Methylcatechol + Sulfite + NAD+ (R05294)

Pathways:
- Benzoate degradation (map00362)
- Toluene degradation (map00623)
- Metabolic pathways (map01100)
- Microbial metabolism in diverse environments (map01120)

Functional classification:
- Enzymes > 1. Oxidoreductases > 1.14  Acting on paired donors, with incorporation or reduction of molecular oxygen > 1.14.12  With NADH or NADPH as one donor, and incorporation of two atoms of oxygen into the other donor > 1.14.12.14  2-aminobenzenesulfonate 2,3-dioxygenase

Cross-references:
- GO: 0018627

References:
- Mampel J et al. The oxygenase component of the 2-aminobenzenesulfonate dioxygenase system from Alcaligenes sp. strain O-1. Microbiology 145 ( Pt 11):3255-64 (1999) doi:10.1099/00221287-145-11-3255
- Junker F et al. 3-Sulphocatechol 2,3-dioxygenase and other dioxygenases (EC 1.13.11.2 and EC 1.14.12.-) in the degradative pathways of 2-aminobenzenesulphonic, benzenesulphonic and 4-toluenesulphonic acids in Alcaligenes sp. strain O-1. Microbiology 140 ( Pt 7):1713-22 (1994) PMID:8075807
